Organism: Bacillus anthracis

Member: Malonyl-[acyl-carrier protein] O-methyltransferase, gene bioC (BA_4337), UniProt Q81MB2, EC 2.1.1.197
  malonyl-[ACP] + S-adenosyl-L-methionine = malonyl-[ACP] methyl ester + S-adenosyl-L-homocysteine [RHEA:17105]
  Evidence for the pathway: by sequence model
Member: Putative 8-amino-7-oxononanoate synthase, gene bioF (BA_4339), UniProt Q81MB0, EC 2.3.1.47
  6-carboxyhexanoyl-[ACP] + L-alanine + H(+) = (8S)-8-amino-7-oxononanoate + holo-[ACP] + CO2 [RHEA:42288]
  Cofactors: pyridoxal 5'-phosphate
  Function: Catalyzes the decarboxylative condensation of pimeloyl-[acyl-carrier protein] and L-alanine to produce 8-amino-7-oxononanoate (AON), [acyl-carrier protein], and carbon dioxide.

Sub-pathway: biotin from 7,8-diaminononanoate
Step 1 of 2: ATP-dependent dethiobiotin synthetase BioD, gene bioD (BA_4340), UniProt Q81MA9, EC 6.3.3.3
  (7R,8S)-7,8-diammoniononanoate + CO2 + ATP = (4R,5S)-dethiobiotin + ADP + phosphate + 3 H(+) [RHEA:15805]
  Cofactors: Mg(2+)
  Location: Cytoplasm
  Function: Catalyzes a mechanistically unusual reaction, the ATP-dependent insertion of CO2 between the N7 and N8 nitrogen atoms of 7,8-diaminopelargonic acid (DAPA, also called 7,8-diammoniononanoate) to form a ureido ring.
  Evidence for the pathway: by sequence model
Step 2 of 2: Biotin synthase, gene bioB (BA_4336), UniProt Q81MB3, EC 2.8.1.6
  (4R,5S)-dethiobiotin + (sulfur carrier)-SH + 2 reduced [2Fe-2S]-[ferredoxin] + 2 S-adenosyl-L-methionine = (sulfur carrier)-H + biotin + 2 5'-deoxyadenosine + 2 L-methionine + 2 oxidized [2Fe-2S]-[ferredoxin] [RHEA:22060]
  Cofactors: [4Fe-4S] cluster, [2Fe-2S] cluster
  Function: Catalyzes the conversion of dethiobiotin (DTB) to biotin by the insertion of a sulfur atom into dethiobiotin via a radical-based mechanism.
  Evidence for the pathway: by sequence model

Pathway: biotin biosynthesis (cofactor biosynthesis) in Bacillus anthracis.
